Regulated operon: ycxA
Organism: Bacillus subtilis 168
Source: DBTBS 4.1

Genes
Genes Synonyms Direction Genome position Function COG ID
ycxA
+ 403217..404443 COG2271G

Operon evidence: Northern blotting (1.3 kb transcript)
Reference: BSORF

Promoters

No Data

Terminator

Terminator sequence Absolute position Position from stop codon Free energy [kcal/mol] Downstream of
TAAAAGGATCAGCACTGTCAATGCTGATCCTTTTTAAATTTGAGT
     >>>>>>>>>       <<<<<<<<<
404446..404470
3..27
-16.0
ycxA
